Subunit: WASL
Organism: Homo sapiens

Complexes listed under this subunit:
- WIPF3, WASL [KEGG-MEDICUS]
- WASL, WIPF2 [KEGG-MEDICUS]
- WASL x2, DNMBP x2 [PDB; PDB:4cc2, PDB:4cc7]
- N-WASp homomer complex: WASL [CORUM; PMID 10781580]
- ABI1-WASL complex: WASL, ABI1 [CORUM, Compleat; PMID 16155590]